Compound: 3,5-Dinitro-4-hydroxyphenylpyruvate
KEGG compound C04286

[Properties]
- Formula: C9H6N2O8
- Exact mass: 270.0124
- Mol weight: 270.15

[Cross-references]
- PubChem: 6948
- ChEBI: 27981
- NIKKAJI: J2.749.621K
